Disease: Hereditary pyropoikilocytosis
KEGG disease H01125
Category: Hematologic disease

Hereditary pyropoikilocytosis (HPP) is a recessively inherited form of hemolytic anemia characterized by peripheral blood morphology presenting with striking anisopoikilocytosis with red cell fragmentation and microspherocytes. Erythrocytes from most HPP patients exhibit qualitative and quantitative abnormalities of the erythrocyte membrane protein spectrin, the principal structural component of the erythrocyte membrane skeleton. Qualitative spectrin defects are typically associated with missense mutations that lead to abnormal spectrin self-association, a process critical for membrane structure and function.

## Genes
* SPTA1 (spectrin alpha, erythrocytic 1)

## Pathways
* Apoptosis (hsa04210)

## Classification
* Human diseases in ICD-11 classification > 03 Diseases of the blood or blood-forming organs > Anaemias or other erythrocyte disorders > Haemolytic anaemias > Congenital haemolytic anaemia > 3A10  Hereditary haemolytic anaemia

## Comment
* In vitro studies suggest that it may confer some resistance to infection with the malarial parasite Plasmodium falciparum [DS:H00361].

## Cross-references
* ICD-11: 3A10.2
* OMIM: 266140

## References
* Tolpinrud W et al. Nonsense mutations of the alpha-spectrin gene in hereditary pyropoikilocytosis. Haematologica 93:1752-4 (2008) doi:10.3324/haematol.13639
* Ramos MC et al. Hereditary pyropoikilocytosis: a rare but potentially severe form of congenital hemolytic anemia. J Pediatr Hematol Oncol 29:128-9 (2007) doi:10.1097/MPH.0b013e3180320b6f
